Level of organisation: Individual
Component: process chitin biosynthetic process (GO:0006031), object chitin (CHEBI:17029), action increased
Upstream events: Decrease, Abdominal muscle contraction; Increase,  impairment of cuticle sclerotization; Increase,  pigmentation; Decrease, New cuticle secretion
Downstream events: Increase, Mortality; Increase,  delay in oviposition; Decrease,  hatching of egg; Increase, developmental abnormalities

Name: Increase, Incomplete ecdysis
Key event 990, AOP-Wiki

Part of:
- Ecdysone receptor agonism leading to mortality via suppression of Ftz-f1 (AOP 4, as adverse outcome)
- Ecdysone receptor hyperactivation leading to mortality via mis-timed activation of nuclear receptor cascade (AOP 342, as adverse outcome)
- Ecdysone receptor antagonism leading to mortality via mis-timed ecdysone receptor-responsive nuclear receptor cascade (AOP 343, as adverse outcome)
- Doda decarboxylase leading to mortality (AOP 466, as key event)
- Knickkopf leading to mortality (AOP 467, as key event)